Pathway: L-fucose metabolism
Organism: Shigella flexneri serotype 5b (strain 8401)

Class: Carbohydrate metabolism

Member: L-fucose mutarotase, gene fucU (SFV_2883), UniProt Q0T156, EC 5.1.3.29
  alpha-L-fucose = beta-L-fucose [RHEA:25580]
  Location: Cytoplasm
  Evidence for the pathway: by sequence model
